MNXR183852: reaction in the MetaNetX namespace

Reaction: 3-oxodecanoyl-acp (MNXM728595) + dihydroxyacetone phosphate (MNXM77) = ACP (MNXM740696) + 2-oxo-3-(phosphooxy)propyl 3-oxodecanoate (MNXM819635)
Not balanced or not checked.
Compounds:
- 3-oxodecanoyl-acp (MNXM728595; seedM:cpd11487)
- dihydroxyacetone phosphate (MNXM77; chebi:57642), C3H5O6P, charge -2, SMILES O=C(CO)COP(=O)([O-])[O-]
- ACP (MNXM740696; seedM:cpd11493)
- 2-oxo-3-(phosphooxy)propyl 3-oxodecanoate (MNXM819635; metacycM:CPD1UA-58), C13H21O8P, charge -2, SMILES CCCCCCCC(=O)CC(=O)OCC(=O)COP(=O)([O-])[O-]
EC numbers: 2.3.1.ch

The same reaction in each source database:
- ModelSEED rxn41091: Glycerone-phosphate + 3-oxodecanoyl-acp = ACP + 2-oxo-3-(phosphooxy)propyl 3-oxodecanoate
